RHEA:37611: 1'-[1,2-diacyl-sn-glycero-3-phospho],3'-[1-acyl-sn-glycero-3-phospho]-glycerol + (9Z)-octadecenoyl-CoA = 1'-[1,2-diacyl-sn-glycero-3-phospho],3'-[1-acyl,2-(9Z)-octadecenoyl-sn-glycero-3-phospho]-glycerol + CoA

Left side:
- 1'-[1,2-diacyl-sn-glycero-3-phospho],3'-[1-acyl-sn-glycero-3-phospho]-glycerol [2-monolysocardiolipin(2−)]: CHEBI:64743; formula C12H17O16P2R3, charge -2; SMILES [1*]C(=O)OC[C@H](COP(=O)([O-])OCC(O)COP(=O)([O-])OC[C@H](O)COC([3*])=O)OC([2*])=O
- (9Z)-octadecenoyl-CoA [oleoyl-CoA(4−)]: CHEBI:57387; formula C39H64N7O17P3S, charge -4; SMILES CCCCCCCC/C=C\CCCCCCCC(=O)SCCNC(=O)CCNC(=O)[C@H](O)C(C)(C)COP(=O)([O-])OP(=O)([O-])OC[C@H]1O[C@@H](n2cnc3c(N)ncnc32)[C@H](O)[C@@H]1OP(=O)([O-])[O-]
Right side:
- 1'-[1,2-diacyl-sn-glycero-3-phospho],3'-[1-acyl,2-(9Z)-octadecenoyl-sn-glycero-3-phospho]-glycerol [2'-oleoylcardiolipin(2−)]: CHEBI:75140; formula C30H49O17P2R3, charge -2; SMILES *C(=O)OC[C@H](COP(=O)([O-])OCC(O)COP(=O)([O-])OC[C@@H](COC(*)=O)OC(=O)CCCCCCC/C=C\CCCCCCCC)OC(*)=O
- CoA [coenzyme A(4−)]: CHEBI:57287; formula C21H32N7O16P3S, charge -4; SMILES CC(C)(COP(=O)([O-])OP(=O)([O-])OC[C@H]1O[C@@H](n2cnc3c(N)ncnc32)[C@H](O)[C@@H]1OP(=O)([O-])[O-])[C@@H](O)C(=O)NCCC(=O)NCCS
Reaction SMILES (left to right): [1*]C(=O)OC[C@H](COP(=O)([O-])OCC(O)COP(=O)([O-])OC[C@H](O)COC([3*])=O)OC([2*])=O.CCCCCCCC/C=C\CCCCCCCC(=O)SCCNC(=O)CCNC(=O)[C@H](O)C(C)(C)COP(=O)([O-])OP(=O)([O-])OC[C@H]1O[C@@H](N2C=NC3=C2N=CN=C3N)[C@H](O)[C@@H]1OP(=O)([O-])[O-]>>*C(=O)OC[C@H](COP(=O)([O-])OCC(O)COP(=O)([O-])OC[C@@H](COC(*)=O)OC(=O)CCCCCCC/C=C\CCCCCCCC)OC(*)=O.CC(C)(COP(=O)([O-])OP(=O)([O-])OC[C@H]1O[C@@H](N2C=NC3=C2N=CN=C3N)[C@H](O)[C@@H]1OP(=O)([O-])[O-])[C@@H](O)C(=O)NCCC(=O)NCCS
Status: approved, chemically balanced.
Specific form of: 1'-[1,2-diacyl-sn-glycero-3-phospho],3'-[1-acyl-sn-glycero-3-phospho]-glycerol + an acyl-CoA = a cardiolipin + CoA (RHEA:35839)
General form of 1 reaction(s):
- 1'-[1,2-di-(9Z,12Z-octadecadienoyl)-sn-glycero-3-phospho]-3'-[1-(9Z,12Z-octadecadienoyl)-sn-glycero-3-phospho]-glycerol + (9Z)-octadecenoyl-CoA = 1'-[1,2-di-(9Z,12Z-octadecadienoyl)-sn-glycero-3-phospho]-3'-[1-(9Z,12Z-octadecadienoyl)-2-(9Z-octadecenoyl)-sn-glycero-3-phospho]-glycerol + CoA (RHEA:43676)

Enzymes curated in Swiss-Prot (4 proteins, 4 organisms):
- Mus musculus (Mouse): Lclat1, Lysocardiolipin acyltransferase 1 (Q3UN02; physiological direction left-to-right; experimental; PMID:15152008)
- Danio rerio (Zebrafish) (Brachydanio rerio): lclat1, Lysocardiolipin acyltransferase 1 (Q6NYV8; physiological direction left-to-right; by similarity)
- Gallus gallus (Chicken): LCLAT1, Lysocardiolipin acyltransferase 1 (Q5F3X0; physiological direction left-to-right; by similarity)
- Homo sapiens (Human): LCLAT1, Lysocardiolipin acyltransferase 1 (Q6UWP7; physiological direction left-to-right; by similarity)

Literature: PMID:19075029, PMID:15152008
